Organism: Geotalea uraniireducens (strain Rf4) (Geobacter uraniireducens)

Sub-pathway: alpha-ribazole from 5,6-dimethylbenzimidazole
Step 1 of 2: Nicotinate-nucleotide--dimethylbenzimidazole phosphoribosyltransferase, gene cobT (Gura_4187), UniProt A5G962, EC 2.4.2.21
  5,6-dimethylbenzimidazole + nicotinate beta-D-ribonucleotide = alpha-ribazole 5'-phosphate + nicotinate + H(+) [RHEA:11196]
  Function: Catalyzes the synthesis of alpha-ribazole-5'-phosphate from nicotinate mononucleotide (NAMN) and 5,6-dimethylbenzimidazole (DMB).
  Evidence for the pathway: by sequence model

Pathway: alpha-ribazole biosynthesis (nucleoside biosynthesis) in Geotalea uraniireducens (strain Rf4) (Geobacter uraniireducens).
